2-amino-3,4-dimethylimidazo(4,5-f)quinoline
Homo sapiens, Comparative Toxicogenomics Database, MeSH C036989

2-amino-3,4-dimethylimidazo(4,5-f)quinoline results in decreased activity of protein:
- SLC22A1, SLC22A2, SLC22A3 (PMID 30189235)

2-amino-3,4-dimethylimidazo(4,5-f)quinoline results in increased expression of mRNA:
- G6PC1, PCK1 (PMID 37005939)

2-amino-3,4-dimethylimidazo(4,5-f)quinoline results in decreased phosphorylation of protein:
- FOXO1 (PMID 37005939)

2-amino-3,4-dimethylimidazo(4,5-f)quinoline results in increased expression of protein modified form:
- H2AX (PMID 28160022)

2-amino-3,4-dimethylimidazo(4,5-f)quinoline affects the activity of polymorphism:
- NAT2 (PMID 37423373)

2-amino-3,4-dimethylimidazo(4,5-f)quinoline results in decreased expression of mRNA:
- PPARGC1A (PMID 37005939)

Interactions in context:
- [2-amino-3,4-dimethylimidazo(4,5-f)quinoline co-treated with Insulin] results in decreased phosphorylation of AKT1 protein (PMID 37005939)
- [2-amino-3,4-dimethylimidazo(4,5-f)quinoline co-treated with Insulin] results in decreased phosphorylation of AKT2 protein (PMID 37005939)
- [2-amino-3,4-dimethylimidazo(4,5-f)quinoline co-treated with Insulin] results in decreased phosphorylation of AKT3 protein (PMID 37005939)
- CYP1A1 affects the activity of 2-amino-3,4-dimethylimidazo(4,5-f)quinoline (PMID 2334931)
- CYP1A2 protein affects the metabolism of 2-amino-3,4-dimethylimidazo(4,5-f)quinoline (PMID 2655891)
- CYP1A2 protein binds to 2-amino-3,4-dimethylimidazo(4,5-f)quinoline (PMID 9334905)
- [CYP1A2 protein co-treated with POR protein co-treated with OAT protein] results in increased susceptibility to 2-amino-3,4-dimethylimidazo(4,5-f)quinoline (PMID 10503888, 9581821)
- CYP1A2 protein mutant form results in increased metabolism of 2-amino-3,4-dimethylimidazo(4,5-f)quinoline (PMID 14744142)
- CYP1A2 protein results in increased hydroxylation of 2-amino-3,4-dimethylimidazo(4,5-f)quinoline (PMID 14725854)
- CYP1A2 protein results in increased metabolism of and results in increased susceptibility to 2-amino-3,4-dimethylimidazo(4,5-f)quinoline (PMID 28160022)
- CYP1A2 results in increased activity of 2-amino-3,4-dimethylimidazo(4,5-f)quinoline (PMID 10775323, 10861951, 11166912)
- CYP1A2 results in increased metabolism of 2-amino-3,4-dimethylimidazo(4,5-f)quinoline (PMID 14744142)
- oltipraz inhibits the reaction [CYP1A2 results in increased activity of 2-amino-3,4-dimethylimidazo(4,5-f)quinoline] (PMID 10775323)
- CYP3A4 affects the activity of 2-amino-3,4-dimethylimidazo(4,5-f)quinoline (PMID 8844805)
- [CYP3A7 co-treated with NAT2] results in increased susceptibility to 2-amino-3,4-dimethylimidazo(4,5-f)quinoline (PMID 7625840)
- [2-amino-3,4-dimethylimidazo(4,5-f)quinoline affects the activity of NAT2 polymorphism] which affects the chemical synthesis of Glucose (PMID 37423373)
- NAT2 protein results in increased metabolism of and results in increased susceptibility to 2-amino-3,4-dimethylimidazo(4,5-f)quinoline (PMID 28160022)
- 2-amino-3,4-dimethylimidazo(4,5-f)quinoline inhibits the reaction [SLC22A1 protein results in increased import of 4-(4-(dimethylamino)styryl)-1-methylpyridinium iodide] (PMID 30189235)
- 2-amino-3,4-dimethylimidazo(4,5-f)quinoline inhibits the reaction [SLC22A2 protein results in increased import of 4-(4-(dimethylamino)styryl)-1-methylpyridinium iodide] (PMID 30189235)
- 2-amino-3,4-dimethylimidazo(4,5-f)quinoline inhibits the reaction [SLC22A3 protein results in increased import of 4-(4-(dimethylamino)styryl)-1-methylpyridinium iodide] (PMID 30189235)

Effects on cell and tissue processes:
- 2-amino-3,4-dimethylimidazo(4,5-f)quinoline results in increased positive regulation of gluconeogenesis, in Liver, Hepatocytes (PMID 37005939)
